response to cod enabled by foxo1a Drer
GO-CAM causal activity model. Organism: Danio rerio.

Activities:
1. activity of foxo1a [mutant phenotype: PMID 38570500]
   is causally upstream of or within response to cold [mutant phenotype: PMID 38570500]

Gene products: foxo1a